Pathway figure: The d-pinitol biosynthetic pathway proceeds from the precursor glucose-6-phosphate
Paper: Water Deficit Elicits a Transcriptional Response of Genes Governing d-pinitol Biosynthesis in Soybean (Glycine max). Kathryn Dumschott, et al. Int J Mol Sci. 2019 May;20(10):2411. PMC6566849, F1
Automatic matches of the figure's words to Homo sapiens gene names (unchecked): IGF2BP1

Caption: The d-pinitol biosynthetic pathway proceeds from the precursor glucose-6-phosphate. Abbreviations—INPS: myo-inositol-1-phosphate synthase; IMP1: inositol monophosphatase; IMT1: myo-inositol-O-methyltransferase.
